Curated chemical-gene interactions, Comparative Toxicogenomics Database
Organism: Homo sapiens

The compound results in increased expression of mRNA:
- ABCB1, ABCC2, ABCC3, ABCG2 (PMID 16837569)
- ABCC4 (PMID 20395535)
- CYP1A1 (PMID 11959854)
- CYP1B1 (PMID 15890477)
- CYP2B6 (PMID 19833192)
- MGMT (PMID 16950796)

The compound results in decreased expression of mRNA:
- ABCB11, SLC10A1, SLC22A7, SLCO1B3 (PMID 16837569)

The compound results in increased expression of protein:
- ABCC2 (PMID 25752797)
- ABCC4 (PMID 20395535)
- CYP1A1 (PMID 15890477)
- CYP2B6 (PMID 19833192)

The compound results in increased activity of protein:
- ABCG2 (PMID 15917307)
- AHR (PMID 11959854)
- NFE2L2 (PMID 25752797)
- NQO1 (PMID 12407167)

The compound affects the activity of protein:
- CYP1A1, CYP1B1, CYP2E1, CYP3A4 (PMID 10775323)

The compound metabolite results in decreased activity of protein:
- CYP1A1, CYP1A2, CYP1B1, CYP3A4 (PMID 10775323)

The compound results in decreased activity of protein:
- CYP2B6, CYP3A4 (PMID 19833192)
- CYP1A2 (PMID 10775323)

The compound results in decreased expression of protein:
- IVL (PMID 10769631)

Interactions in context:
- the compound promotes the reaction [ABCC4 protein results in increased transport of Arsenic] (PMID 25752797)
- the compound promotes the reaction [ABCG2 protein results in increased transport of Benzo(a)pyrene metabolite] (PMID 15917307)
- the compound promotes the reaction [AHR protein binds to CYP1A1 promoter] (PMID 11959854)
- [the compound promotes the reaction [AHR protein binds to CYP1A1 promoter]] which results in increased expression of CYP1A1 mRNA (PMID 11959854)
- Resveratrol inhibits the reaction [[the compound promotes the reaction [AHR protein binds to CYP1A1 promoter]] which results in increased expression of CYP1A1 mRNA] (PMID 11959854)
- the compound inhibits the reaction [Acetaminophen results in increased expression of BAX protein] (PMID 33959992)
- the compound inhibits the reaction [Acetaminophen results in increased expression of CASP3 protein] (PMID 33959992)
- 1,2-bis(2-aminophenoxy)ethane N,N,N',N'-tetraacetic acid acetoxymethyl ester inhibits the reaction [the compound results in increased expression of CYP1A1 mRNA] (PMID 11959854)
- 2-aminoethoxydiphenyl borate inhibits the reaction [[the compound results in increased abundance of Calcium] which results in increased expression of CYP1A1 mRNA] (PMID 11959854)
- [the compound results in increased abundance of Calcium] which results in increased expression of CYP1A1 mRNA (PMID 11959854)
- the compound results in increased expression of and results in increased activity of CYP1A1 protein (PMID 11959854)
- Resveratrol inhibits the reaction [the compound results in increased expression of CYP1A1 mRNA] (PMID 11959854)
- the compound inhibits the reaction [CYP1A2 results in increased activity of 2-amino-3,4-dimethylimidazo(4,5-f)quinoline] (PMID 10775323)
- the compound inhibits the reaction [Acetaminophen results in increased activity of GOT1 protein] (PMID 33959992)
- the compound inhibits the reaction [Acetaminophen results in increased activity of GPT protein] (PMID 33959992)
- the compound inhibits the reaction [Acetaminophen results in decreased activity of GPX3 protein] (PMID 33959992)
- the compound inhibits the reaction [Acetaminophen results in decreased expression of and results in increased secretion of GSTA1 protein] (PMID 31385618)
- the compound inhibits the reaction [Acetaminophen results in decreased expression of GSTA1 mRNA] (PMID 31385618, 33959992)
- the compound inhibits the reaction [Acetaminophen results in decreased expression of GSTA1 protein] (PMID 33959992)
- the compound results in increased expression of and results in increased activity of GSTP1 protein (PMID 16950796)
- the compound inhibits the reaction [Acetaminophen results in decreased expression of HNF1A mRNA] (PMID 31385618, 33959992)
- the compound inhibits the reaction [Acetaminophen results in decreased expression of HNF1A protein] (PMID 31385618, 33959992)
- the compound inhibits the reaction [Acetaminophen results in increased phosphorylation of JUN protein] (PMID 33959992)
- the compound inhibits the reaction [Acetaminophen results in increased phosphorylation of MAPK8 protein] (PMID 33959992)
- the compound results in increased expression of and results in increased activity of MGMT protein (PMID 16950796)
- the compound promotes the reaction [Cisplatin results in increased expression of NQO1 mRNA] (PMID 28959534)
- the compound inhibits the reaction [Acetaminophen results in decreased activity of SOD1 protein] (PMID 33959992)

Effects on cell and tissue processes:
- the compound affects the reaction [Cisplatin results in increased cell death], in Kidney Tubules, Proximal, Cells, Cultured (PMID 28959534)
- the compound affects the reaction [Cisplatin results in increased cell death], in HEK293 Cells (PMID 28959534)
- the compound inhibits the reaction [Acetaminophen results in increased negative regulation of glutathione peroxidase activity], in Hep G2 Cells (PMID 31385618)
- the compound inhibits the reaction [Acetaminophen results in increased negative regulation of superoxide dismutase activity], in Hep G2 Cells (PMID 31385618)

Compound: oltipraz (MeSH C026209)
